Reaction: NADP+ + (R)-2,3-Dihydroxy-3-methylpentanoate <-> H+ + NADPH + (R)-3-Hydroxy-3-methyl-2-oxopentanoate (SABIO-RK)